Organism: Rattus norvegicus
Source: CORUM
Cell line: brain
Purification: coimmunoprecipitation
Reference: PMID 8973549

Subunits (5):
- Napa (NSF attachment protein alpha): Alpha-soluble NSF attachment protein
- Stx4 (syntaxin 4): Syntaxin-4
- Vamp3 (vesicle-associated membrane protein 3): Vesicle-associated membrane protein 3
- Vamp2 (vesicle-associated membrane protein 2): Vesicle-associated membrane protein 2
- Nsf (N-ethylmaleimide sensitive factor, vesicle fusing ATPase): Vesicle-fusing ATPase

Complex: SNARE complex (Stx4, Napa, Vamp3, Nsf, Vamp2)
SNARE (N-ethylmaleimide-sensitive factor attachment protein receptor) complexes are responsible for membrane fusion in the secretory pathway.
Functions: vesicle fusion; synaptic vesicle transport; synaptic vesicle exocytosis
